Published model iCR744: Biotin metabolism
Organism: an organism that the file does not name
1 reaction and 1 gene.
The model file names no subsystems; reactions are grouped by the subsystem or pathway that their identifiers have in BiGG, VMH, KEGG or MetaCyc, so a group may be only a fragment of its pathway.

reaction | equation | compartment | EC | gene rule | PMID
biotin-[acetyl-CoA-carboxylase] ligase | atp + btn + h -> btamp + ppi | cytoplasm | 6.2.1.11, 6.3.4.10, 6.3.4.11 | Rfer_3953 | -